Caption: The SARS-CoV-2 entry and life cycle in human lung cells. The S proteins of SARS-CoV-2 bind to the angiotensin-converting enzyme 2 (ACE2) located on the cellular membrane and enters the target cells through an endosomal pathway (1). Then, viral components such as RNA are uncoated in the cytoplasm (2). In keeping, the genome encodes RNA-dependent RNA polymerase (RdRp) (3), which, in turn, participates to producing full-length (+) RNA and full length (−) RNA copies (4). During replication, genome RNA and RNAs which belong to viral structural components are produced. Then, RNAs are translated into viral components and processed by the endoplasmic reticulum (ER)–Golgi apparatus (GA) (5). Once SARS-CoV-2 structural proteins are formed, nucleocapsids initially are assembled in the cytoplasm, and then they are budding into the lumen of the ER and GA (6). Finally, mature viruses are secreted out of the infected cell via exocytosis (7). EE, early endosome
Paper: Potential therapeutic application of mesenchymal stem cell-derived exosomes in SARS-CoV-2 pneumonia. Ali Akbari, et al. Stem Cell Res Ther. 2020;11:356. PMC7427273, F1
Pathway figure: SARS-CoV-2 entry and life cycle in human lung cells
